# SDHD
Organism: Homo sapiens
Protein name: Succinate dehydrogenase [ubiquinone] cytochrome b small subunit, mitochondrial

Receptors in cell-cell communication lists:
1. SUCNR1 (Succinate receptor 1): listed by Pavlicev 2017